Reaction: S-adenosyl-L-homocysteine (MNXM1102167) + H(+) (MNXM1) + phosphatidyl-N-methylethanolamine (MNXM741386) = phosphatidylethanolamine (MNXM115) + (S)-S-adenosyl-L-methionine (MNXM1363766)
Mass and charge balanced.
Compounds:
- S-adenosyl-L-homocysteine (MNXM1102167; chebi:57856), C14H20N6O5S, charge 0, SMILES NC1=NC=NC2=C1N=CN2[C@@H]1O[C@H](CSCC[C@H]([NH3+])C(=O)[O-])[C@@H](O)[C@H]1O
- H(+) (MNXM1; mnx:PROTON), H, charge 1, SMILES [H+]
- phosphatidyl-N-methylethanolamine (MNXM741386; chebi:15958), C8H14NO8P*2, charge 0, SMILES [*]C(=O)OCC(COP(=O)(O)OCCNC)OC([*])=O
- phosphatidylethanolamine (MNXM115; chebi:16038), C7H12NO8P*2, charge 0, SMILES [*]C(=O)OCC(COP(=O)(O)OCCN)OC([*])=O
- (S)-S-adenosyl-L-methionine (MNXM1363766; chebi:142094), C15H23N6O5S, charge 1, SMILES C[S@@+](CC[C@H]([NH3+])C(=O)[O-])C[C@H]1O[C@@H](N2C=NC3=C2N=CN=C3N)[C@H](O)[C@@H]1O

The same reaction in each source database:
- SABIO-RK: S-Adenosyl-L-methionine + Phosphatidylethanolamine = S-Adenosyl-L-homocysteine + Phosphatidyl-N-methylethanolamine

Names: phosphatidylethanolamine N-methyltransferase
EC numbers: 2.1.1.17 (phosphatidylethanolamine N-methyltransferase)
Source identifiers: SABIO-RK 2073
MetaNetX MNXR195666
